monoethyl phthalate (part 3 of 3)
Mus musculus, Comparative Toxicogenomics Database, MeSH C581825

- [monoethyl phthalate co-treated with mono-(2-ethylhexyl)phthalate co-treated with monobutyl phthalate co-treated with monoisononylphthalate co-treated with mono-isobutyl phthalate co-treated with mono-benzyl phthalate] affects the expression of RAN mRNA (PMID 39752319)
- [monoethyl phthalate co-treated with mono-(2-ethylhexyl)phthalate co-treated with monobutyl phthalate co-treated with monoisononylphthalate co-treated with mono-isobutyl phthalate co-treated with mono-benzyl phthalate] affects the expression of RASL11A mRNA (PMID 39752319)
- [monoethyl phthalate co-treated with mono-(2-ethylhexyl)phthalate co-treated with monobutyl phthalate co-treated with monoisononylphthalate co-treated with mono-isobutyl phthalate co-treated with mono-benzyl phthalate] affects the expression of RBM3 mRNA (PMID 39752319)
- [monoethyl phthalate co-treated with mono-(2-ethylhexyl)phthalate co-treated with monobutyl phthalate co-treated with monoisononylphthalate co-treated with mono-isobutyl phthalate co-treated with mono-benzyl phthalate] affects the expression of RCN3 mRNA (PMID 39752319)
- [monoethyl phthalate co-treated with mono-(2-ethylhexyl)phthalate co-treated with monobutyl phthalate co-treated with monoisononylphthalate co-treated with mono-isobutyl phthalate co-treated with mono-benzyl phthalate] affects the expression of RGCC mRNA (PMID 39752319)
- [monoethyl phthalate co-treated with mono-(2-ethylhexyl)phthalate co-treated with monobutyl phthalate co-treated with monoisononylphthalate co-treated with mono-isobutyl phthalate co-treated with mono-benzyl phthalate] affects the expression of RGS2 mRNA (PMID 39752319)
- [monoethyl phthalate co-treated with mono-(2-ethylhexyl)phthalate co-treated with monobutyl phthalate co-treated with monoisononylphthalate co-treated with mono-isobutyl phthalate co-treated with mono-benzyl phthalate] affects the expression of RND2 mRNA (PMID 39752319)
- [monoethyl phthalate co-treated with mono-(2-ethylhexyl)phthalate co-treated with monobutyl phthalate co-treated with monoisononylphthalate co-treated with mono-isobutyl phthalate co-treated with mono-benzyl phthalate] affects the expression of ROBO1 mRNA (PMID 39752319)
- [monoethyl phthalate co-treated with mono-(2-ethylhexyl)phthalate co-treated with monobutyl phthalate co-treated with monoisononylphthalate co-treated with mono-isobutyl phthalate co-treated with mono-benzyl phthalate] affects the expression of ROBO2 mRNA (PMID 39752319)
- [monoethyl phthalate co-treated with mono-(2-ethylhexyl)phthalate co-treated with monobutyl phthalate co-treated with monoisononylphthalate co-treated with mono-isobutyl phthalate co-treated with mono-benzyl phthalate] affects the expression of RPL18A mRNA (PMID 39752319)
- [monoethyl phthalate co-treated with mono-(2-ethylhexyl)phthalate co-treated with monobutyl phthalate co-treated with monoisononylphthalate co-treated with mono-isobutyl phthalate co-treated with mono-benzyl phthalate] affects the expression of RPL23A mRNA (PMID 39752319)
- [monoethyl phthalate co-treated with mono-(2-ethylhexyl)phthalate co-treated with monobutyl phthalate co-treated with monoisononylphthalate co-treated with mono-isobutyl phthalate co-treated with mono-benzyl phthalate] affects the expression of RPL7 mRNA (PMID 39752319)
- [monoethyl phthalate co-treated with mono-(2-ethylhexyl)phthalate co-treated with monobutyl phthalate co-treated with monoisononylphthalate co-treated with mono-isobutyl phthalate co-treated with mono-benzyl phthalate] affects the expression of RPLP0 mRNA (PMID 39752319)
- [monoethyl phthalate co-treated with mono-(2-ethylhexyl)phthalate co-treated with monobutyl phthalate co-treated with monoisononylphthalate co-treated with mono-isobutyl phthalate co-treated with mono-benzyl phthalate] affects the expression of RPS19 mRNA (PMID 39752319)
- [monoethyl phthalate co-treated with mono-(2-ethylhexyl)phthalate co-treated with monobutyl phthalate co-treated with monoisononylphthalate co-treated with mono-isobutyl phthalate co-treated with mono-benzyl phthalate] affects the expression of RPS20 mRNA (PMID 39752319)
- [monoethyl phthalate co-treated with mono-(2-ethylhexyl)phthalate co-treated with monobutyl phthalate co-treated with monoisononylphthalate co-treated with mono-isobutyl phthalate co-treated with mono-benzyl phthalate] affects the expression of S100B mRNA (PMID 39752319)
- [monoethyl phthalate co-treated with mono-(2-ethylhexyl)phthalate co-treated with monobutyl phthalate co-treated with monoisononylphthalate co-treated with mono-isobutyl phthalate co-treated with mono-benzyl phthalate] affects the expression of SASS6 mRNA (PMID 39752319)
- [monoethyl phthalate co-treated with mono-(2-ethylhexyl)phthalate co-treated with monobutyl phthalate co-treated with monoisononylphthalate co-treated with mono-isobutyl phthalate co-treated with mono-benzyl phthalate] affects the expression of SEC61B mRNA (PMID 39752319)
- [monoethyl phthalate co-treated with mono-(2-ethylhexyl)phthalate co-treated with monobutyl phthalate co-treated with monoisononylphthalate co-treated with mono-isobutyl phthalate co-treated with mono-benzyl phthalate] affects the expression of SEC61G mRNA (PMID 39752319)
- [monoethyl phthalate co-treated with mono-(2-ethylhexyl)phthalate co-treated with monobutyl phthalate co-treated with monoisononylphthalate co-treated with mono-isobutyl phthalate co-treated with mono-benzyl phthalate] affects the expression of SEMA3D mRNA (PMID 39752319)
- [monoethyl phthalate co-treated with mono-(2-ethylhexyl)phthalate co-treated with monobutyl phthalate co-treated with monoisononylphthalate co-treated with mono-isobutyl phthalate co-treated with mono-benzyl phthalate] affects the expression of SEMA3G mRNA (PMID 39752319)
- [monoethyl phthalate co-treated with mono-(2-ethylhexyl)phthalate co-treated with monobutyl phthalate co-treated with monoisononylphthalate co-treated with mono-isobutyl phthalate co-treated with mono-benzyl phthalate] affects the expression of SERPINE2 mRNA (PMID 39752319)
- [monoethyl phthalate co-treated with mono-(2-ethylhexyl)phthalate co-treated with monobutyl phthalate co-treated with monoisononylphthalate co-treated with mono-isobutyl phthalate co-treated with mono-benzyl phthalate] affects the expression of SESN3 mRNA (PMID 39752319)
- [monoethyl phthalate co-treated with mono-(2-ethylhexyl)phthalate co-treated with monobutyl phthalate co-treated with monoisononylphthalate co-treated with mono-isobutyl phthalate co-treated with mono-benzyl phthalate] affects the expression of SGO1 mRNA (PMID 39752319)
- [monoethyl phthalate co-treated with mono-(2-ethylhexyl)phthalate co-treated with monobutyl phthalate co-treated with monoisononylphthalate co-treated with mono-isobutyl phthalate co-treated with mono-benzyl phthalate] affects the expression of SGO2A mRNA (PMID 39752319)
- [monoethyl phthalate co-treated with mono-(2-ethylhexyl)phthalate co-treated with monobutyl phthalate co-treated with monoisononylphthalate co-treated with mono-isobutyl phthalate co-treated with mono-benzyl phthalate] affects the expression of SH3BGR mRNA (PMID 39752319)
- [monoethyl phthalate co-treated with mono-(2-ethylhexyl)phthalate co-treated with monobutyl phthalate co-treated with monoisononylphthalate co-treated with mono-isobutyl phthalate co-treated with mono-benzyl phthalate] affects the expression of SH3BP5 mRNA (PMID 39752319)
- [monoethyl phthalate co-treated with mono-(2-ethylhexyl)phthalate co-treated with mono-isobutyl phthalate co-treated with monoisononylphthalate co-treated with mono-benzyl phthalate] results in decreased expression of SKP2 mRNA (PMID 31884101)
- [monoethyl phthalate co-treated with mono-(2-ethylhexyl)phthalate co-treated with monobutyl phthalate co-treated with monoisononylphthalate co-treated with mono-isobutyl phthalate co-treated with mono-benzyl phthalate] affects the expression of SLC12A7 mRNA (PMID 39752319)
- [monoethyl phthalate co-treated with mono-(2-ethylhexyl)phthalate co-treated with monobutyl phthalate co-treated with monoisononylphthalate co-treated with mono-isobutyl phthalate co-treated with mono-benzyl phthalate] affects the expression of SLC30A4 mRNA (PMID 39752319)
- [monoethyl phthalate co-treated with mono-(2-ethylhexyl)phthalate co-treated with monobutyl phthalate co-treated with monoisononylphthalate co-treated with mono-isobutyl phthalate co-treated with mono-benzyl phthalate] affects the expression of SLC38A5 mRNA (PMID 39752319)
- [monoethyl phthalate co-treated with mono-(2-ethylhexyl)phthalate co-treated with monobutyl phthalate co-treated with monoisononylphthalate co-treated with mono-isobutyl phthalate co-treated with mono-benzyl phthalate] affects the expression of SLC5A4B mRNA (PMID 39752319)
- [monoethyl phthalate co-treated with mono-(2-ethylhexyl)phthalate co-treated with monobutyl phthalate co-treated with monoisononylphthalate co-treated with mono-isobutyl phthalate co-treated with mono-benzyl phthalate] affects the expression of SLC6A6 mRNA (PMID 39752319)
- [monoethyl phthalate co-treated with mono-(2-ethylhexyl)phthalate co-treated with monobutyl phthalate co-treated with monoisononylphthalate co-treated with mono-isobutyl phthalate co-treated with mono-benzyl phthalate] affects the expression of SLC7A8 mRNA (PMID 39752319)
- [monoethyl phthalate co-treated with mono-(2-ethylhexyl)phthalate co-treated with monobutyl phthalate co-treated with monoisononylphthalate co-treated with mono-isobutyl phthalate co-treated with mono-benzyl phthalate] affects the expression of SMOC2 mRNA (PMID 39752319)
- [monoethyl phthalate co-treated with mono-(2-ethylhexyl)phthalate co-treated with monobutyl phthalate co-treated with monoisononylphthalate co-treated with mono-isobutyl phthalate co-treated with mono-benzyl phthalate] affects the expression of SOBP mRNA (PMID 39752319)
- [monoethyl phthalate co-treated with mono-(2-ethylhexyl)phthalate co-treated with monobutyl phthalate co-treated with monoisononylphthalate co-treated with mono-isobutyl phthalate co-treated with mono-benzyl phthalate] affects the expression of SOX4 mRNA (PMID 39752319)
- [monoethyl phthalate co-treated with mono-(2-ethylhexyl)phthalate co-treated with monobutyl phthalate co-treated with monoisononylphthalate co-treated with mono-isobutyl phthalate co-treated with mono-benzyl phthalate] affects the expression of SPC25 mRNA (PMID 39752319)
- [monoethyl phthalate co-treated with mono-(2-ethylhexyl)phthalate co-treated with monobutyl phthalate co-treated with monoisononylphthalate co-treated with mono-isobutyl phthalate co-treated with mono-benzyl phthalate] affects the expression of SRGAP3 mRNA (PMID 39752319)
- [monoethyl phthalate co-treated with mono-(2-ethylhexyl)phthalate co-treated with monobutyl phthalate co-treated with monoisononylphthalate co-treated with mono-isobutyl phthalate co-treated with mono-benzyl phthalate] affects the expression of SRSF5 mRNA (PMID 39752319)
- [monoethyl phthalate co-treated with mono-(2-ethylhexyl)phthalate co-treated with monobutyl phthalate co-treated with monoisononylphthalate co-treated with mono-isobutyl phthalate co-treated with mono-benzyl phthalate] affects the expression of SRSF6 mRNA (PMID 39752319)
- [monoethyl phthalate co-treated with mono-(2-ethylhexyl)phthalate co-treated with monobutyl phthalate co-treated with monoisononylphthalate co-treated with mono-isobutyl phthalate co-treated with mono-benzyl phthalate] affects the expression of SSBP3 mRNA (PMID 39752319)
- [monoethyl phthalate co-treated with mono-(2-ethylhexyl)phthalate co-treated with monobutyl phthalate co-treated with monoisononylphthalate co-treated with mono-isobutyl phthalate co-treated with mono-benzyl phthalate] results in increased expression of STAR mRNA (PMID 39150890)
- [monoethyl phthalate co-treated with mono-(2-ethylhexyl)phthalate co-treated with mono-isobutyl phthalate co-treated with monoisononylphthalate co-treated with mono-benzyl phthalate] results in increased expression of STAR mRNA (PMID 31884101)
- [monoethyl phthalate co-treated with mono-(2-ethylhexyl)phthalate co-treated with monobutyl phthalate co-treated with monoisononylphthalate co-treated with mono-isobutyl phthalate co-treated with mono-benzyl phthalate] affects the expression of STXBP6 mRNA (PMID 39752319)
- [monoethyl phthalate co-treated with mono-(2-ethylhexyl)phthalate co-treated with monobutyl phthalate co-treated with monoisononylphthalate co-treated with mono-isobutyl phthalate co-treated with mono-benzyl phthalate] affects the expression of SULF2 mRNA (PMID 39752319)
- [monoethyl phthalate co-treated with mono-(2-ethylhexyl)phthalate co-treated with monobutyl phthalate co-treated with monoisononylphthalate co-treated with mono-isobutyl phthalate co-treated with mono-benzyl phthalate] affects the expression of SYBU mRNA (PMID 39752319)
- [monoethyl phthalate co-treated with mono-(2-ethylhexyl)phthalate co-treated with monobutyl phthalate co-treated with monoisononylphthalate co-treated with mono-isobutyl phthalate co-treated with mono-benzyl phthalate] affects the expression of TAC2 mRNA (PMID 39752319)
- [monoethyl phthalate co-treated with mono-(2-ethylhexyl)phthalate co-treated with monobutyl phthalate co-treated with monoisononylphthalate co-treated with mono-isobutyl phthalate co-treated with mono-benzyl phthalate] affects the expression of TACC3 mRNA (PMID 39752319)
- [monoethyl phthalate co-treated with mono-(2-ethylhexyl)phthalate co-treated with monobutyl phthalate co-treated with monoisononylphthalate co-treated with mono-isobutyl phthalate co-treated with mono-benzyl phthalate] affects the expression of TAFA4 mRNA (PMID 39752319)
- [monoethyl phthalate co-treated with mono-(2-ethylhexyl)phthalate co-treated with monobutyl phthalate co-treated with monoisononylphthalate co-treated with mono-isobutyl phthalate co-treated with mono-benzyl phthalate] affects the expression of TEDC1 mRNA (PMID 39752319)
- [monoethyl phthalate co-treated with mono-(2-ethylhexyl)phthalate co-treated with monobutyl phthalate co-treated with monoisononylphthalate co-treated with mono-isobutyl phthalate co-treated with mono-benzyl phthalate] affects the expression of THRB mRNA (PMID 39752319)
- [monoethyl phthalate co-treated with mono-(2-ethylhexyl)phthalate co-treated with monobutyl phthalate co-treated with monoisononylphthalate co-treated with mono-isobutyl phthalate co-treated with mono-benzyl phthalate] affects the expression of TMED5 mRNA (PMID 39752319)
- [monoethyl phthalate co-treated with mono-(2-ethylhexyl)phthalate co-treated with monobutyl phthalate co-treated with monoisononylphthalate co-treated with mono-isobutyl phthalate co-treated with mono-benzyl phthalate] affects the expression of TMEM171 mRNA (PMID 39752319)
- [monoethyl phthalate co-treated with mono-(2-ethylhexyl)phthalate co-treated with monobutyl phthalate co-treated with monoisononylphthalate co-treated with mono-isobutyl phthalate co-treated with mono-benzyl phthalate] affects the expression of TMEM212 mRNA (PMID 39752319)
- [monoethyl phthalate co-treated with mono-(2-ethylhexyl)phthalate co-treated with monobutyl phthalate co-treated with monoisononylphthalate co-treated with mono-isobutyl phthalate co-treated with mono-benzyl phthalate] affects the expression of TNFRSF9 mRNA (PMID 39752319)
- [monoethyl phthalate co-treated with mono-(2-ethylhexyl)phthalate co-treated with monobutyl phthalate co-treated with monoisononylphthalate co-treated with mono-isobutyl phthalate co-treated with mono-benzyl phthalate] affects the expression of TNIK mRNA (PMID 39752319)
- [monoethyl phthalate co-treated with mono-(2-ethylhexyl)phthalate co-treated with monobutyl phthalate co-treated with monoisononylphthalate co-treated with mono-isobutyl phthalate co-treated with mono-benzyl phthalate] affects the expression of TNS3 mRNA (PMID 39752319)
- [monoethyl phthalate co-treated with mono-(2-ethylhexyl)phthalate co-treated with monobutyl phthalate co-treated with monoisononylphthalate co-treated with mono-isobutyl phthalate co-treated with mono-benzyl phthalate] affects the expression of TPST2 mRNA (PMID 39752319)
- [monoethyl phthalate co-treated with mono-(2-ethylhexyl)phthalate co-treated with monobutyl phthalate co-treated with monoisononylphthalate co-treated with mono-isobutyl phthalate co-treated with mono-benzyl phthalate] affects the expression of TPX2 mRNA (PMID 39752319)
- [monoethyl phthalate co-treated with mono-(2-ethylhexyl)phthalate co-treated with monobutyl phthalate co-treated with monoisononylphthalate co-treated with mono-isobutyl phthalate co-treated with mono-benzyl phthalate] affects the expression of TROAP mRNA (PMID 39752319)
- [monoethyl phthalate co-treated with mono-(2-ethylhexyl)phthalate co-treated with monobutyl phthalate co-treated with monoisononylphthalate co-treated with mono-isobutyl phthalate co-treated with mono-benzyl phthalate] affects the expression of TSPAN18 mRNA (PMID 39752319)
- [monoethyl phthalate co-treated with mono-(2-ethylhexyl)phthalate co-treated with monobutyl phthalate co-treated with monoisononylphthalate co-treated with mono-isobutyl phthalate co-treated with mono-benzyl phthalate] affects the expression of TTC39B mRNA (PMID 39752319)
- [monoethyl phthalate co-treated with mono-(2-ethylhexyl)phthalate co-treated with monobutyl phthalate co-treated with monoisononylphthalate co-treated with mono-isobutyl phthalate co-treated with mono-benzyl phthalate] affects the expression of TWIST2 mRNA (PMID 39752319)
- [monoethyl phthalate co-treated with mono-(2-ethylhexyl)phthalate co-treated with monobutyl phthalate co-treated with monoisononylphthalate co-treated with mono-isobutyl phthalate co-treated with mono-benzyl phthalate] affects the expression of UBASH3B mRNA (PMID 39752319)
- [monoethyl phthalate co-treated with mono-(2-ethylhexyl)phthalate co-treated with monobutyl phthalate co-treated with monoisononylphthalate co-treated with mono-isobutyl phthalate co-treated with mono-benzyl phthalate] affects the expression of UBE2C mRNA (PMID 39752319)
- [monoethyl phthalate co-treated with mono-(2-ethylhexyl)phthalate co-treated with monobutyl phthalate co-treated with monoisononylphthalate co-treated with mono-isobutyl phthalate co-treated with mono-benzyl phthalate] affects the expression of UBE2I mRNA (PMID 39752319)
- [monoethyl phthalate co-treated with mono-(2-ethylhexyl)phthalate co-treated with monobutyl phthalate co-treated with monoisononylphthalate co-treated with mono-isobutyl phthalate co-treated with mono-benzyl phthalate] affects the expression of UBE2J1 mRNA (PMID 39752319)
- [monoethyl phthalate co-treated with mono-(2-ethylhexyl)phthalate co-treated with monobutyl phthalate co-treated with monoisononylphthalate co-treated with mono-isobutyl phthalate co-treated with mono-benzyl phthalate] affects the expression of VEGFA mRNA (PMID 39752319)
- [monoethyl phthalate co-treated with mono-(2-ethylhexyl)phthalate co-treated with monobutyl phthalate co-treated with monoisononylphthalate co-treated with mono-isobutyl phthalate co-treated with mono-benzyl phthalate] affects the expression of WNT10B mRNA (PMID 39752319)
- [monoethyl phthalate co-treated with mono-(2-ethylhexyl)phthalate co-treated with monobutyl phthalate co-treated with monoisononylphthalate co-treated with mono-isobutyl phthalate co-treated with mono-benzyl phthalate] affects the expression of WNT4 mRNA (PMID 39752319)
- [monoethyl phthalate co-treated with mono-(2-ethylhexyl)phthalate co-treated with monobutyl phthalate co-treated with monoisononylphthalate co-treated with mono-isobutyl phthalate co-treated with mono-benzyl phthalate] affects the expression of WNT5A mRNA (PMID 39752319)
- [monoethyl phthalate co-treated with mono-(2-ethylhexyl)phthalate co-treated with monobutyl phthalate co-treated with monoisononylphthalate co-treated with mono-isobutyl phthalate co-treated with mono-benzyl phthalate] affects the expression of YBX1 mRNA (PMID 39752319)
- [monoethyl phthalate co-treated with mono-(2-ethylhexyl)phthalate co-treated with monobutyl phthalate co-treated with monoisononylphthalate co-treated with mono-isobutyl phthalate co-treated with mono-benzyl phthalate] affects the expression of ZC3H12C mRNA (PMID 39752319)
- [monoethyl phthalate co-treated with mono-(2-ethylhexyl)phthalate co-treated with monobutyl phthalate co-treated with monoisononylphthalate co-treated with mono-isobutyl phthalate co-treated with mono-benzyl phthalate] affects the expression of ZFP277 mRNA (PMID 39752319)
- [monoethyl phthalate co-treated with mono-(2-ethylhexyl)phthalate co-treated with monobutyl phthalate co-treated with monoisononylphthalate co-treated with mono-isobutyl phthalate co-treated with mono-benzyl phthalate] affects the expression of ZFP322A mRNA (PMID 39752319)
- [monoethyl phthalate co-treated with mono-(2-ethylhexyl)phthalate co-treated with monobutyl phthalate co-treated with monoisononylphthalate co-treated with mono-isobutyl phthalate co-treated with mono-benzyl phthalate] affects the expression of ZFP36 mRNA (PMID 39752319)
- [monoethyl phthalate co-treated with mono-(2-ethylhexyl)phthalate co-treated with monobutyl phthalate co-treated with monoisononylphthalate co-treated with mono-isobutyl phthalate co-treated with mono-benzyl phthalate] affects the expression of ZPLD1 mRNA (PMID 39752319)

Effects on cell and tissue processes:
- [monoethyl phthalate co-treated with mono-(2-ethylhexyl)phthalate co-treated with mono-isobutyl phthalate co-treated with monoisononylphthalate co-treated with mono-benzyl phthalate] results in increased androstenedione secretion, in Ovarian Follicle (PMID 31884101)
- [[monoethyl phthalate co-treated with mono-(2-ethylhexyl)phthalate co-treated with mono-isobutyl phthalate co-treated with monoisononylphthalate co-treated with mono-benzyl phthalate] results in increased androstenedione secretion] which results in increased secretion of Androstenedione, in Ovarian Follicle (PMID 31884101)
- [monoethyl phthalate co-treated with mono-(2-ethylhexyl)phthalate co-treated with mono-isobutyl phthalate co-treated with monoisononylphthalate co-treated with mono-benzyl phthalate] results in decreased antral ovarian follicle growth, in Ovarian Follicle (PMID 31884101)
- [monoethyl phthalate co-treated with mono-(2-ethylhexyl)phthalate co-treated with mono-isobutyl phthalate co-treated with monoisononylphthalate co-treated with mono-benzyl phthalate] results in increased dehydroepiandrosterone secretion, in Ovarian Follicle (PMID 31884101)
- [[monoethyl phthalate co-treated with mono-(2-ethylhexyl)phthalate co-treated with mono-isobutyl phthalate co-treated with monoisononylphthalate co-treated with mono-benzyl phthalate] results in increased dehydroepiandrosterone secretion] which results in increased secretion of Dehydroepiandrosterone, in Ovarian Follicle (PMID 31884101)
- [monoethyl phthalate co-treated with mono-(2-ethylhexyl)phthalate co-treated with mono-isobutyl phthalate co-treated with monoisononylphthalate co-treated with mono-benzyl phthalate] results in increased estradiol secretion, in Ovarian Follicle (PMID 31884101)
- [[monoethyl phthalate co-treated with mono-(2-ethylhexyl)phthalate co-treated with mono-isobutyl phthalate co-treated with monoisononylphthalate co-treated with mono-benzyl phthalate] results in increased estradiol secretion] which results in increased secretion of Estradiol, in Ovarian Follicle (PMID 31884101)
- [monoethyl phthalate co-treated with mono-(2-ethylhexyl)phthalate co-treated with monobutyl phthalate co-treated with monoisononylphthalate co-treated with mono-isobutyl phthalate co-treated with mono-benzyl phthalate] affects granulosa cell differentiation, in Granulosa Cells (PMID 39752319)
- [monoethyl phthalate co-treated with mono-(2-ethylhexyl)phthalate co-treated with mono-isobutyl phthalate co-treated with monoisononylphthalate co-treated with mono-benzyl phthalate] results in increased progesterone secretion, in Ovarian Follicle (PMID 31884101)
- [[monoethyl phthalate co-treated with mono-(2-ethylhexyl)phthalate co-treated with mono-isobutyl phthalate co-treated with monoisononylphthalate co-treated with mono-benzyl phthalate] results in increased progesterone secretion] which results in increased secretion of Progesterone, in Ovarian Follicle (PMID 31884101)
- [monoethyl phthalate co-treated with mono-(2-ethylhexyl)phthalate co-treated with mono-isobutyl phthalate co-treated with monoisononylphthalate co-treated with mono-benzyl phthalate] affects steroid hormone secretion, in Ovarian Follicle (PMID 31884101)
- [[monoethyl phthalate co-treated with mono-(2-ethylhexyl)phthalate co-treated with mono-isobutyl phthalate co-treated with monoisononylphthalate co-treated with mono-benzyl phthalate] affects steroid hormone secretion] which results in increased secretion of Androstenedione, in Ovarian Follicle (PMID 31884101)
- [[monoethyl phthalate co-treated with mono-(2-ethylhexyl)phthalate co-treated with mono-isobutyl phthalate co-treated with monoisononylphthalate co-treated with mono-benzyl phthalate] affects steroid hormone secretion] which results in increased secretion of Dehydroepiandrosterone, in Ovarian Follicle (PMID 31884101)
- [[monoethyl phthalate co-treated with mono-(2-ethylhexyl)phthalate co-treated with mono-isobutyl phthalate co-treated with monoisononylphthalate co-treated with mono-benzyl phthalate] affects steroid hormone secretion] which results in increased secretion of Estradiol, in Ovarian Follicle (PMID 31884101)
- [[monoethyl phthalate co-treated with mono-(2-ethylhexyl)phthalate co-treated with mono-isobutyl phthalate co-treated with monoisononylphthalate co-treated with mono-benzyl phthalate] affects steroid hormone secretion] which results in increased secretion of Pregnenolone, in Ovarian Follicle (PMID 31884101)
- [[monoethyl phthalate co-treated with mono-(2-ethylhexyl)phthalate co-treated with mono-isobutyl phthalate co-treated with monoisononylphthalate co-treated with mono-benzyl phthalate] affects steroid hormone secretion] which results in increased secretion of Progesterone, in Ovarian Follicle (PMID 31884101)
- [[monoethyl phthalate co-treated with mono-(2-ethylhexyl)phthalate co-treated with mono-isobutyl phthalate co-treated with monoisononylphthalate co-treated with mono-benzyl phthalate] affects steroid hormone secretion] which results in increased secretion of Testosterone, in Ovarian Follicle (PMID 31884101)
- [monoethyl phthalate co-treated with mono-(2-ethylhexyl)phthalate co-treated with mono-isobutyl phthalate co-treated with monoisononylphthalate co-treated with mono-benzyl phthalate] results in increased testosterone secretion, in Ovarian Follicle (PMID 31884101)
- [[monoethyl phthalate co-treated with mono-(2-ethylhexyl)phthalate co-treated with mono-isobutyl phthalate co-treated with monoisononylphthalate co-treated with mono-benzyl phthalate] results in increased testosterone secretion] which results in increased secretion of Testosterone, in Ovarian Follicle (PMID 31884101)
